Curated chemical-gene interactions, Comparative Toxicogenomics Database
Organism: Carassius auratus

Effects on cell and tissue processes:
- the compound results in increased lipid oxidation, in Erythrocytes (PMID 25602487)
- the compound results in increased positive regulation of superoxide dismutase activity, in Erythrocytes (PMID 25602487)

Compound: Silver Compounds (MeSH D018030)
